# Lrp8
Organism: Mus musculus
Protein name: Low-density lipoprotein receptor-related protein 8

Ligands in cell-cell communication lists:
1. Reln (Reelin): listed by Baccin 2020, Cain 2020, CellChatDB v2, CellTalkDB, ConnectomeDB2025, LIANA mouse consensus, NicheNet v1, OmniPath ligrecextra, Skelly 2018; RELN signalling; ecm-receptor; stimulation; secreted ligand; curators' verdict: not expressed; PMID 14578885, 12670700, 30304853, 21460838, 10571240, 12167620, 12899622, 21844191, 16504486, 10571241, 17548821, 28123028, 23951306, 28446613
2. Apoe (Apolipoprotein E): listed by Baccin 2020, Cain 2020, CellTalkDB, ConnectomeDB2025, LIANA mouse consensus, NicheNet v1, OmniPath ligrecextra, Skelly 2018; stimulation; secreted ligand; curators' verdict: correct; PMID 25358504, 30304853, 12167620, 12950167, 16504486, 8626535
3. Apob (Apolipoprotein B-100): listed by Cain 2020, LIANA mouse consensus, NicheNet v1, OmniPath ligrecextra, Skelly 2018; predicted; PMID 32196115
4. Lrpap1 (Alpha-2-macroglobulin receptor-associated protein): listed by Cain 2020, LIANA mouse consensus, NicheNet v1, OmniPath ligrecextra, Skelly 2018; predicted; PMID 12899622, 33961781, 10231386, 20223215, 10571241, 16101684
5. Clu (Clusterin): listed by CellTalkDB, ConnectomeDB2025, Yuzwa 2016; inferred from the human pair; PMID 24381170
6. Spon1 (Spondin-1): listed by CellTalkDB, ConnectomeDB2025, LIANA mouse consensus; inferred from the human pair; PMID 21488757
7. Pcsk9 (Proprotein convertase subtilisin/kexin type 9): listed by CellTalkDB, LIANA mouse consensus; PMID 18675252
8. Selenop (Selenoprotein P): listed by CellTalkDB, ConnectomeDB2025; inferred from the human pair; PMID 24760755, 37435859
9. Agrn (Agrin): listed by NicheNet v1; predicted
10. Apoa1 (Apolipoprotein A-I): listed by NicheNet v1; predicted
11. App (Amyloid-beta precursor protein): listed by CellTalkDB; PMID 16227578
12. Dsc2 (Desmocollin-2): listed by NicheNet v1; predicted
13. Dsg2 (Desmoglein-2): listed by NicheNet v1; predicted
14. Efnb1 (Ephrin-B1): listed by NicheNet v1; predicted
15. Efnb2 (Ephrin-B2): listed by NicheNet v1; predicted
16. Efnb3 (Ephrin-B3): listed by NicheNet v1; predicted
17. Hspg2 (Basement membrane-specific heparan sulfate proteoglycan core protein): listed by NicheNet v1; predicted
18. Jag2 (Protein jagged-2): listed by NicheNet v1; predicted
19. Pcdh7: listed by NicheNet v1; predicted